Phosphatidylcholine Biosynthesis PC(9D3/13D5) (SMP0030270, PW031152)

Organism: Homo sapiens
Category: Metabolite Pathway / Metabolic

Summary
Phosphatidylcholines (PC) are a class of phospholipids that incorporate a phosphocholine headgroup into a diacylglycerol backbone. They are the most abundant phospholipid in eukaryotic cell membranes and has both structural and signalling roles. In eukaryotes, there exist two phosphatidylcholine biosynthesis pathways: the Kennedy pathway and the methylation pathway. The Kennedy pathway begins with the direct phosphorylation of free choline into phosphocholine followed by conversion into CDP-choline and subsequently phosphatidylcholine. It is the major synthesis route in animals. The methylation pathway involves the 3 successive methylations of phosphatidylethanolamine to form phosphatidylcholine. The first reaction of the Kennedy pathway involves the cytosol-localized enzyme choline/ethanolamine kinase catalyzing the conversion of choline into phosphocholine. Second, choline-phosphate cytidylyltransferase, localized to the endoplasmic reticulum membrane, catalyzes the conversion of phosphocholine to CDP-choline. Last, choline/ethanolaminephosphotransferase catalyzes phosphatidylcholine biosynthesis from CDP-choline. It requires either magnesium or manganese ions as cofactors. A parallel Kennedy pathway forms phosphatidylethanolamine from ethanolamine - the only difference being a different enzyme, ethanolamine-phosphate cytidylyltransferase, catalyzing the second step. Phosphatidylethanolamine is also synthesized from phosphatidylserine in the mitochondrial membrane by phosphatidylserine decarboxylase. Phosphatidylethanolamine funnels into the methylation pathway in which phosphatidylethanolamine N-methyltransferase (PEMT) then catalyzes three sequential N-methylation steps to convert phosphatidylethanolamine to phosphatidylcholine. PEMT uses S-adenosyl-L-methionine as a methyl donor.

Proteins
Phosphatidylethanolamine N-methyltransferase (PEMT, Q9UBM1); Phosphatidylserine decarboxylase proenzyme (PISD, Q9UG56); Ethanolamine-phosphate cytidylyltransferase (PCYT2, Q99447); Choline/ethanolaminephosphotransferase 1 (CEPT1, Q9Y6K0); Choline kinase alpha (CHKA, P35790); Choline-phosphate cytidylyltransferase A (PCYT1A, P49585)

Metabolites
Adenosine diphosphate; Adenosine triphosphate; CDP-Choline; CDP-Ethanolamine; Carbon dioxide; Choline; Cytidine monophosphate; Cytidine triphosphate; DG(9D3/13D5/0:0); Ethanolamine; Hydrogen Ion; O-Phosphoethanolamine; PC(9D3/13D5); PE(9D3/13D5); PE-NMe(9D3/13D5); PE-NMe2(9D3/13D5); PS(9D3/13D5); Phosphorylcholine; Pyrophosphate; S-Adenosylhomocysteine; S-Adenosylmethionine

Steps
1. PS(9D3/13D5) => PE(9D3/13D5) + Carbon dioxide; enzyme: Phosphatidylserine decarboxylase proenzyme (PISD)
2. PE(9D3/13D5) + S-Adenosylmethionine => S-Adenosylhomocysteine + PE-NMe(9D3/13D5); enzyme: Phosphatidylethanolamine N-methyltransferase (PEMT)
3. PE-NMe(9D3/13D5) + S-Adenosylmethionine => PE-NMe2(9D3/13D5) + S-Adenosylhomocysteine; enzyme: Phosphatidylethanolamine N-methyltransferase (PEMT); EC 2.1.1.71
4. PE-NMe2(9D3/13D5) + S-Adenosylmethionine => S-Adenosylhomocysteine + PC(9D3/13D5); enzyme: Phosphatidylethanolamine N-methyltransferase (PEMT); EC 2.1.1.71
5. Ethanolamine + Adenosine triphosphate => Adenosine diphosphate + Hydrogen Ion + O-Phosphoethanolamine; enzyme: Choline kinase alpha (CHKA); EC 2.7.1.82
6. Cytidine triphosphate + O-Phosphoethanolamine => CDP-Ethanolamine + Pyrophosphate; enzyme: Ethanolamine-phosphate cytidylyltransferase (PCYT2); EC 2.7.7.14
7. CDP-Ethanolamine + DG(9D3/13D5/0:0) => Cytidine monophosphate + PE(9D3/13D5); enzyme: Choline/ethanolaminephosphotransferase 1 (CEPT1)
8. Choline + Adenosine triphosphate => Adenosine diphosphate + Phosphorylcholine; enzyme: Choline kinase alpha (CHKA)
9. Cytidine triphosphate + Phosphorylcholine => CDP-Choline + Pyrophosphate; enzyme: Choline-phosphate cytidylyltransferase A (PCYT1A); EC 2.7.7.15
10. DG(9D3/13D5/0:0) + CDP-Choline => Cytidine monophosphate + PC(9D3/13D5) + Hydrogen Ion; enzyme: Choline/ethanolaminephosphotransferase 1 (CEPT1)

References
PMID 19915674, PMID 22791820, PMID 10893425, PMID 24387990, PMID 24387991, PMID 7918629, PMID 9083101, PMID 14702039